MNXR146271: Palmitoyl Coenzyme A Hydrolase

Reaction: choloyl-CoA (MNXM1104082) + H2O (WATER) = cholate (MNXM1371683) + H(+) (MNXM1) + CoA (MNXM727276)
Mass and charge balanced.
Compounds:
- choloyl-CoA (MNXM1104082; chebi:57373), C45H70N7O20P3S, charge -4, SMILES C[C@H](CCC(=O)SCCNC(=O)CCNC(=O)[C@H](O)C(C)(C)COP(=O)([O-])OP(=O)([O-])OC[C@H]1O[C@@H](N2C=NC3=C2N=CN=C3N)[C@H](O)[C@@H]1OP(=O)([O-])[O-])[C@H]1CC[C@H]2[C@@H]3[C@H](O)C[C@@H]4C[C@H](O)CC[C@]4(C)[C@H]3C[C@H](O)[C@]12C
- H2O (WATER; mnx:WATER), H2O, charge 0, SMILES [H]O[H]
- cholate (MNXM1371683; chebi:29747), C24H39O5, charge -1, SMILES C[C@H](CCC(=O)[O-])[C@H]1CC[C@H]2[C@@H]3[C@H](O)C[C@@H]4C[C@H](O)CC[C@]4(C)[C@H]3C[C@H](O)[C@]12C
- H(+) (MNXM1; mnx:PROTON), H, charge 1, SMILES [H+]
- CoA (MNXM727276; chebi:57287), C21H32N7O16P3S, charge -4, SMILES CC(C)(COP(=O)([O-])OP(=O)([O-])OC[C@H]1O[C@@H](N2C=NC3=C2N=CN=C3N)[C@H](O)[C@@H]1OP(=O)([O-])[O-])[C@@H](O)C(=O)NCCC(=O)NCCS
EC numbers: 2.8.3.25 (bile acid CoA-transferase); 3.1.2.2 (palmitoyl-CoA hydrolase); 3.1.2.27 (choloyl-CoA hydrolase)

The same reaction in each source database:
- BiGG RE1834C (Palmitoyl Coenzyme A Hydrolase): Coenzyme A + H+ + Cholate c = H2O H2O + Choloyl-CoA(4-)
- BiGG RE1834M (Palmitoyl Coenzyme A Hydrolase): Coenzyme A + H+ + Cholate c = H2O H2O + Choloyl-CoA(4-)
- BiGG RE1834X (Palmitoyl Coenzyme A Hydrolase): Coenzyme A + H+ + Cholate c = H2O H2O + Choloyl-CoA(4-)
- KEGG R07296 (choloyl-CoA hydrolase): Choloyl-CoA + H2O <=> Cholic acid + CoA
- MetaCyc 3.1.2.27-RXN: choloyl-CoA + H2O => H+ + cholate + coenzyme A
- Rhea 14541: choloyl-CoA + H2O = cholate + CoA + H(+)
- SABIO-RK 8638: H2O + Choloyl-CoA = Coenzyme A + 3alpha,7alpha,12alpha-Trihydroxy-5beta-cholanate
- ModelSEED rxn05049 (choloyl-CoA hydrolase; PTE-2 (ambiguous); R07296; acyl-CoA thioesterase 2; chenodeoxycholoyl-coenzyme A thioesterase; choloyl-coenzyme A thioesterase): H2O + Choloyl-CoA = CoA + H+ + Cholate
- VMH RE1834C: Water + choloyl-CoA(4-) => h + Coenzyme A + Cholate
- VMH RE1834M: Water + choloyl-CoA(4-) => h + Coenzyme A + Cholate
- VMH RE1834X: Water + choloyl-CoA(4-) => h + Coenzyme A + Cholate
